EC 2.4.1.25: 4-alpha-glucanotransferase (BRENDA) (part 4 of 9)
Reaction: Transfers a segment of a (1->4)-alpha-D-glucan to a new position in an acceptor, which may be glucose or a (1->4)-alpha-D-glucan
Storage in Arabidopsis thaliana: 4°C, stable in 20 mM bis-Tris-propane buffer, pH 6.5, containing 10% glycerol, no loss of activity over 6 months [Lin 1988]; 4°C, very stable over long periods [Kakefuda 1989]
Cloning in Arabidopsis thaliana: expression in Escherichia coli [Lu 2006]; DPE2, phylogenetic analysis [Steichen 2008]; expressed in Escherichia coli BL21 Star (DE3) One Shot cells [Tantanarat 2014]
Purification in Arabidopsis thaliana: Ni HiTrap column chromatography and Superdex 75 gel filtration [Tantanarat 2014]
Names used in Arabidopsis thaliana: amylomaltase [Kaper 2004, Lu 2004, Krusong 2022]; At2g40840 [Lu 2006]; disproportionating enzyme [Lu 2006]; DPE2 [Steichen 2008, Krusong 2022]; 4alphaGTase [Tantanarat 2014, Krusong 2022]; DPE1 [Tantanarat 2014, Krusong 2022]; 4-alpha-glucanotransferase DPE1, chloroplastic/amyloplastic [Krusong 2022]; 4-alpha-glucanotransferase DPE2 [Krusong 2022]; AtDPE1 [Krusong 2022]; AtDPE2 [Krusong 2022]; MalQ [Krusong 2022]

Protein in Thermococcus litoralis: DSM 5473 [Jeon 1997]; studied in [Imamura 1999, Terada 1999, Roujeinikova 2002, Imamura 2001]; jgt (O32462) [Imamura 2003, Kaper 2004]; jgt (O32462) (DSM 5473) [Xavier 1999]
Substrates and products in Thermococcus litoralis: amylose + D-glucose -> low molecular mass oligosaccharides (synthetic amylose AS-320) [Jeon 1997]; amylose + maltopentaose -> cyclic alpha-1,4-glucan (product: cycloamylose) [Jeon 1997, Imamura 1999, Terada 1999, Imamura 2003]; maltoheptaose + maltopentaose -> maltooligosaccharides [Jeon 1997]; maltohexaose + maltotriose -> maltodextrins [Jeon 1997]; maltooligosaccharides -> maltooligosaccharides + D-glucose [Jeon 1997]; maltopentaose + maltopentaose -> new oligosaccharides [Jeon 1997]; maltose + maltose -> maltotriose + glucose [Jeon 1997]; maltotetraose + maltopentaose -> maltooligosaccharides [Jeon 1997]; maltotheptaose + maltotriose -> maltodextrins [Jeon 1997]; maltotriose + maltotriose -> maltodextrins [Jeon 1997, Roujeinikova 2002]; maltotriose + maltotriose -> maltopentaose + maltotetraose [Jeon 1997]; enzyme catalyzes not only intermolecular transglycosylation to produce linear alpha-1,4-glucan, but also intramolecular transglycosylation to produce cyclic alpha-1,4-glucan [Jeon 1997]; starch + D-glucose -> low molecular mass oligosaccharides (soluble starch) [Jeon 1997]; maltose + maltose -> maltotriose + glucose (key role in maltose metabolism) [Imamura 2003]; 2-chloro-4-nitrophenyl 4'''',6''''-O-(3-oxobutylidene)maltopentaoside + D-glucose -> ? (the disproportionation reaction of the enzyme involves a ping-pong bi-bi mechanism. On the basis of this reaction mechanism, the glycosyl-enzyme intermediate, in which a donor substrate is covalently bound to the catalytic nucleophile, is trapped by treating the enzyme with 3-ketobutylidene-beta-2-chloro-4-nitrophenyl maltopentaoside in the absence of an acceptor and is detected by matrix-assisted laser desorption ionization time-of-flight mass spectrometry after peptic digestion) [Imamura 2001]; maltotriose + maltotriose -> ? [Imamura 2001]; maltoheptaose -> maltodextrin + D-glucose [Xavier 1999]; maltose + D-glucose -> maltodextrin + D-glucose [Xavier 1999]; maltotriose -> maltodextrin + D-glucose [Xavier 1999]
Inhibitors (-) in Thermococcus litoralis: Hg2+ [Jeon 1997]; Monoiodoacetic acid [Jeon 1997]; Ni2+ [Jeon 1997]; p-chloromercuribenzoic acid [Jeon 1997]; acarbose [Imamura 2003]
KM in Thermococcus litoralis: 0.46 mM for maltoheptaose (pH 7.0, 95°C) [Xavier 1999]
Specific activity in Thermococcus litoralis: 5.2 µmol/min/mg [Jeon 1997]; 25.7 µmol/min/mg (substrate: maltotriose, pH 7.0, 95°C) [Xavier 1999]
Function in Thermococcus litoralis: metabolism (key enzymes in the pathway for maltose catabolism. Glucose derived from the action of 4-alpha-glucanotransferase is subsequently metabolized via an Embden-Meyerhof pathway) [Xavier 1999]
Expression in Thermococcus litoralis: the enzyme is constitutive [Xavier 1999]
Variants in Thermococcus litoralis: D214N (the specific activity of the D214N mutant is decreased about 10000fold as compared with that of the wild-type enzyme) [Imamura 2003]; E123Q (the specific activity of the mutant enzyme toward maltotriose is about 15000fold lower than the specific activity of the wild-type enzyme) [Imamura 2001]; E129Q (the specific activity of the mutant enzyme is almost the same as that of the wild-type enzyme) [Imamura 2001]
Subunits in Thermococcus litoralis: monomer (1 * 85000, SDS-PAGE) [Jeon 1997]; homodimer (2 * 78000, calculated from sequence) [Imamura 2003]; dimer (2 * 79000, SDS-PAGE) [Xavier 1999]
Molecular weight in Thermococcus litoralis: 77880 Da (calculated from cDNA) [Jeon 1997]; 85000 Da (SDS-PAGE) [Jeon 1997, Imamura 1999]; 87000 Da (gel filtration) [Jeon 1997]; 78000 Da (2 * 78000, calculated from sequence) [Imamura 2003]; 168000 Da (gel filtration) [Imamura 2003]; 134000 Da (gel filtration) [Xavier 1999]
pH optimum in Thermococcus litoralis: 6 [Jeon 1997]; 7 (assay at) [Xavier 1999]
Temperature optimum in Thermococcus litoralis: 90 °C [Jeon 1997, Kaper 2004]; 80 °C (assay at) [Imamura 2003, Imamura 2001]; 95 °C [Xavier 1999]
Temperature range in Thermococcus litoralis: 50-100 °C [Jeon 1997]; 70-105 °C (70°C: about 60% of maximal activity, 105°C: about 50% of maximal activity) [Xavier 1999]
pI in Thermococcus litoralis: 3.5 (isoelectric focusing) [Xavier 1999]
pH stability in Thermococcus litoralis: 5.5-10 (completely stable at 4°C for 18 h) [Jeon 1997]
Thermal stability in Thermococcus litoralis: 90 °C (quite thermostable, retains full activity after 3 h) [Jeon 1997]
Crystal structure in Thermococcus litoralis: crystallized in 2 forms, I and II, form I crystals belongs to hexagonal space group P6(4)22, form II crystals to orthorhombic space group P2(1)2(1)2 [Imamura 2003]; hanging drop vapor diffusion method at 25°C, crystal structure of the enzyme with and without an inhibitor, acarbose. The acarbose-bound structure clarifies that Glu123 and Asp214 are the catalytic nucleophile and acid/base catalyst, respectively [Imamura 2003]
Cloning in Thermococcus litoralis: Gtase gene cloned and expressed in Escherichia coli MV1184 [Jeon 1997, Imamura 1999]; genes of wild-type and mutant enzymes are coexpressed in Escherichia coli cells with GroELS, tRNA(AGA), and tRNA(AGG) [Imamura 2001]; expression in Escherichia coli [Xavier 1999]
Application in Thermococcus litoralis: synthesis (production of cycloamylose) [Kaper 2004]
Names used in Thermococcus litoralis: TLGT [Imamura 2003, Imamura 2001]; amylmaltase [Kaper 2004]; amylomaltase [Kaper 2004]; 4-alpha-glucanotransferase [Xavier 1999]

Protein in Solanum tuberosum: potato [Schmidt 1979, Kakefuda 1989, Kitahata 1989b, Goda 1997, Jeon 1997, Colleoni 1999b, Terada 1999, Van der Maarel 2000]; DPEP (Q06801) (DPEP (Q06801): potato; DPEP (Q06801): L.cv. May Queen) [Takaha 1993]; studied in [Przylas 2000, Imamura 2003, Imamura 2005]; DPEP (Q06801) (potato; DPEP (Q06801): potato) [Wattebled 2003]; DPEP (Q06801) [Kaper 2004, Krusong 2022]
Natural substrates and products in Solanum tuberosum: maltodextrin + maltose -> maltooligosaccharides [Takaha 1993]
Substrates and products in Solanum tuberosum: maltotetraose + maltotriose -> D-glucose + maltooligosaccharides [Schmidt 1979, Takaha 1993]; maltose is not a donor substrate, only weak acceptor activity [Schmidt 1979]; maltotetraose + maltotriose -> maltodextrins [Kakefuda 1989, Takaha 1993]; D-glucosamine, N-acetyl-D-glucosamine and isomaltose have no activity as acceptors [Kitahata 1989b]; 1,4-alpha-D-glucan + 1,4-alpha-D-glucan -> maltooligosaccharides [Takaha 1993, Terada 1999, Van der Maarel 2000]; 1,4-alpha-D-glucan + glucose -> maltooligosaccharides [Takaha 1993, Terada 1999, Van der Maarel 2000]; amylopectin + D-glucose -> small oligosaccharides (product: without maltose) [Takaha 1993]; amylopectin + maltopentaose -> maltooligosaccharides [Takaha 1993, Colleoni 1999b]; amylose + D-glucose -> low molecular mass oligosaccharides [Takaha 1993, Jeon 1997]; amylose + maltopentaose -> maltooligosaccharides [Takaha 1993]; amylose + maltopentaose -> cyclic alpha-1,4-glucan [Takaha 1993]; maltopentaose + maltotriose -> D-glucose + maltooligosaccharides [Takaha 1993]; maltotetraose + maltopentaose -> maltooligosaccharides [Takaha 1993, Jeon 1997]; maltose is not a product [Takaha 1993, Jeon 1997, Colleoni 1999b]; maltose is no substrate [Takaha 1993]; starch + D-glucose -> low molecular mass oligosaccharides [Takaha 1993, Jeon 1997]; starch + maltopentaose -> alpha-1,4-D-glucans [Takaha 1993]; amylose + maltopentaose -> cyclic alpha-1,4-glucan (product: cycloamylose) [Jeon 1997, Terada 1999, Przylas 2000, Imamura 2003]; (alpha-1,4-D-glucan)m + (alpha-1,4-D-glucan)m <=> cyclic(alpha-1,4-glucan)x + (alpha-1,4-D-glucan)m-x [Przylas 2000]; (alpha-1,4-D-glucan)m + (alpha-1,4-D-glucan)n <=> (alpha-1,4-D-glucan)m-x + (alpha-1,4-D-glucan)n+x [Przylas 2000]; (alpha-1,4-D-glucan)m + H2O <=> (alpha-1,4-D-glucan)x + (alpha-1,4-D-glucan)m-x [Przylas 2000]; glucose is the major product of the D-enzyme reaction [Wattebled 2003]; the enzyme produces oligosaccharides with degree of polymerization (DP) of DP17 to over DP100 from synthetic amylose [Krusong 2022]
Specific activity in Solanum tuberosum: 47.5 µmol/min/mg [Takaha 1993]; 47.5 µmol/min/mg (pH 6.7, 45°C, disproportionation activity) [Krusong 2022]
Function in Solanum tuberosum: evolution (members of 4alphaGTases include amylomaltases from microorganisms and disproportionation enzymes (D-enzymes) from plants and algae, as well as the bacterial cyclodextrin glucanotransferases (CGTases, EC 2.4.1.19). 4alphaGTases belong to the glycoside hydrolase GH13, GH57, and GH77 families as classified by the CAZy database. Pyrobaculum aerophilum amylomaltase belongs to GH77) [Krusong 2022]; physiological function (4-alpha-glucanotransferases (4alphaGTases) catalyze a hydrolysis of an alpha-1,4-linkage and a transfer of a (1,4)-alpha-D-glucan to an acceptor. The intermolecular transglycosylation or disproportionation reaction results in longer chain linear oligosaccharides, while the intramolecular transglycosylation or cyclization reaction produces large-ring cyclodextrins (LR-CDs) or cycloamyloses (CAs), which is a dominant feature in this group. Large-ring cyclodextrin (LR-CD) or cycloamylose (CA) are cyclic (1,4)-alpha-D-glucan polymers consisting of nine or more glucose units, a higher degree of polymerization (DP) than well-known cyclodextrins (alpha-, beta-, and gamma-cyclodextrins (CDs) or CD6, CD7, and CD8). LR-CDs can be produced from starch or linear amylose by an enzymatic reaction of 4alphaGTases, especially the amylomaltases and D-enzymes) [Krusong 2022]
Localisation in Solanum tuberosum: amyloplast [Takaha 1993]; plastid [Takaha 1993, Wattebled 2003]; chloroplast [Krusong 2022]
Source tissue in Solanum tuberosum: leaf [Kakefuda 1989, Takaha 1993, Jeon 1997, Colleoni 1999b, Wattebled 2003]; root [Kakefuda 1989, Takaha 1993]; tuber [Kakefuda 1989, Takaha 1993, Jeon 1997, Colleoni 1999b, Terada 1999, Wattebled 2003]; stem [Takaha 1993]; stolon [Takaha 1993]
Subunits in Solanum tuberosum: monomer (1 * 60000, SDS-PAGE) [Takaha 1993]; monomer [Jeon 1997, Van der Maarel 2000]
Molecular weight in Solanum tuberosum: 59500 Da (native enzyme, SDS-PAGE) [Takaha 1993]; 60000 Da (SDS-PAGE) [Takaha 1993]; 64950 Da (estimated from amino acid sequence, deduced from nucleotide sequence) [Takaha 1993]; 65000 Da (precursor, SDS-PAGE) [Takaha 1993]
pH optimum in Solanum tuberosum: 6.7 [Kakefuda 1989]; 6.7 (disproportionation activity) [Krusong 2022]
Temperature optimum in Solanum tuberosum: 37 °C [Kaper 2004]; 45 °C (disproportionation activity) [Krusong 2022]
Crystal structure in Solanum tuberosum: hanging-drop vapour-diffusion method. Crystal diffracts to 2.0 A resolution and belongs to space group C222(1), with unit-cell parameters a = 69.7, b = 120.3, c = 174.2 A [Imamura 2005]
Cloning in Solanum tuberosum: cDNA clone isolated and expressed in Escherichia coli [Takaha 1993]
Application in Solanum tuberosum: synthesis (production of cycloamylose) [Kaper 2004]
Names used in Solanum tuberosum: D-enzyme [Imamura 2005]; disproportionating enzyme [Imamura 2005]; amylomaltase [Kaper 2004, Krusong 2022]; 4-alpha-glucanotransferase, chloroplastic/amyloplastic [Krusong 2022]; 4alphaGTase [Krusong 2022]; DPEP [Krusong 2022]; MalQ [Krusong 2022]

Protein in Aquifex aeolicus: studied in [Terada 1999, Przylas 2000, Roujeinikova 2002, Bhuiyan 2003]; malQ (O66937) [Kaper 2004, Leoni 2021, Krusong 2022]
Reaction and mechanism in Aquifex aeolicus: Transfers a segment of a (1->4)-alpha-D-glucan to a new position in an acceptor, which may be glucose or a (1->4)-alpha-D-glucan (reactions catalyzed by 4alpha-GTases: disproportionation, transglycosylation, and cyclization, overview) [Leoni 2021]
Substrates and products in Aquifex aeolicus: amylose -> cycloamylose (the enzyme produces a cycloamylose with a minimum degree of polymerization of 16) [Bhuiyan 2003]; maltoheptaose + maltoheptaose -> maltooligosaccharides [Bhuiyan 2003]; maltohexaose + maltohexaose -> maltooligosaccharides [Bhuiyan 2003]; maltopentaose + maltopentaose -> maltooligosaccharides [Bhuiyan 2003]; maltose + maltose -> maltooligosaccharides [Bhuiyan 2003]; maltotetraose + maltotetraose -> maltooligosaccharides [Bhuiyan 2003]; maltotriose + maltotriose -> maltooligosaccharides [Bhuiyan 2003]; the smallest acceptor is glucose, the smallest donor is maltose [Bhuiyan 2003]; amylomaltases (4-alpha-glucanotransferases) are enzymes which can perform a double-step catalytic process, resulting in a transglycosylation reaction. They hydrolyse glucosidic bonds of alpha-1,4'-D-glucans and transfer the glucan portion with the newly available anomeric carbon to the 4'-position of an alpha-1,4'-D-glucan acceptor. The intramolecular reaction produces a cyclic alpha-1,4'-glucan. Highest catalytic efficiency is found for maltopentaose, with decreasing values for all the other substrates, products have a degree of polymerization between 16 and 50 [Leoni 2021]; the enzyme produces oligosaccharides with degree of polymerization (DP) of DP16-DP50 from amylose [Krusong 2022]
KM in Aquifex aeolicus: 4.2 mM for maltopentaose (pH 6.6, 70°C) [Bhuiyan 2003]; 4.5 mM for maltotetraose (pH 6.6, 70°C) [Bhuiyan 2003]; 4.5 mM for maltohexaose (pH 6.6, 70°C) [Bhuiyan 2003]; 5.7 mM for maltoheptaose (pH 6.6, 70°C) [Bhuiyan 2003]; 6.1 mM for maltotriose (pH 6.6, 70°C) [Bhuiyan 2003]; 71 mM for maltose (pH 6.6, 70°C) [Bhuiyan 2003]
kcat in Aquifex aeolicus: 1.3 s-1 for maltose (pH 6.6, 70°C) [Bhuiyan 2003]; 16 s-1 for maltoheptaose (pH 6.6, 70°C) [Bhuiyan 2003]; 17 s-1 for maltotetraose (pH 6.6, 70°C) [Bhuiyan 2003]; 18 s-1 for maltotriose (pH 6.6, 70°C) [Bhuiyan 2003]; 22 s-1 for maltopentaose (pH 6.6, 70°C) [Bhuiyan 2003]; 22 s-1 for maltohexaose (pH 6.6, 70°C) [Bhuiyan 2003]
Specific activity in Aquifex aeolicus: 44.2 µmol/min/mg [Bhuiyan 2003]; 44.2 µmol/min/mg (pH 6.6, 90°C, disproportionation activity) [Krusong 2022]
Function in Aquifex aeolicus: evolution (the enzyme belongs to the glycoside hydrolase family 77, GH77. Comparisons of enzyme sequences, structure-function relationships, and different structure type groups, overview) [Leoni 2021]; metabolism (amylomaltases in prokaryotes are involved in glycogen degradation and maltose metabolism. In Aquifex aeolicus, the enzyme might be involved in the metabolism of glycogen, since its gene is located in the glycogen operon and the bacterium lacks the gene for the maltose transport proteins) [Leoni 2021]; physiological function (amylomaltases (4-alpha-glucanotransferases) are enzymes which can perform a double-step catalytic process, resulting in a transglycosylation reaction. They hydrolyse glucosidic bonds of alpha-1,4'-D-glucans and transfer the glucan portion with the newly available anomeric carbon to the 4'-position of an alpha-1,4'-D-glucan acceptor. The intramolecular reaction produces a cyclic alpha-1,4'-glucan) [Leoni 2021]; evolution (members of 4alphaGTases include amylomaltases from microorganisms and disproportionation enzymes (D-enzymes) from plants and algae, as well as the bacterial cyclodextrin glucanotransferases (CGTases, EC 2.4.1.19). 4alphaGTases belong to the glycoside hydrolase GH13, GH57, and GH77 families as classified by the CAZy database. Pyrobaculum aerophilum amylomaltase belongs to GH77) [Krusong 2022]; physiological function (4-alpha-glucanotransferases (4alphaGTases) catalyze a hydrolysis of an alpha-1,4-linkage and a transfer of a (1,4)-alpha-D-glucan to an acceptor. The intermolecular transglycosylation or disproportionation reaction results in longer chain linear oligosaccharides, while the intramolecular transglycosylation or cyclization reaction produces large-ring cyclodextrins (LR-CDs) or cycloamyloses (CAs), which is a dominant feature in this group. Large-ring cyclodextrin (LR-CD) or cycloamylose (CA) are cyclic (1,4)-alpha-D-glucan polymers consisting of nine or more glucose units, a higher degree of polymerization (DP) than well-known cyclodextrins (alpha-, beta-, and gamma-cyclodextrins (CDs) or CD6, CD7, and CD8). LR-CDs can be produced from starch or linear amylose by an enzymatic reaction of 4alphaGTases, especially the amylomaltases and D-enzymes) [Krusong 2022]
pH optimum in Aquifex aeolicus: 6.5 [Bhuiyan 2003]; 6.6 (disproportionation activity) [Krusong 2022]
Temperature optimum in Aquifex aeolicus: 90 °C [Kaper 2004, Bhuiyan 2003, Leoni 2021]; 90 °C (disproportionation activity) [Krusong 2022]
Temperature range in Aquifex aeolicus: 60-100 °C (60°C: about 50% of maximal activity, 100°C: about 30% of maximal activity) [Bhuiyan 2003]
pH stability in Aquifex aeolicus: 3-11 (stable) [Bhuiyan 2003]
Thermal stability in Aquifex aeolicus: 80 °C (30 min, less than 10% loss of activity) [Bhuiyan 2003]; 90 °C (30 min, about 30% loss of activity) [Bhuiyan 2003]; 100 °C (30 min, about 90% loss of activity) [Bhuiyan 2003]; 80 °C (about 90% activity remaining) [Leoni 2021]
Crystal structure in Aquifex aeolicus: crystal structure analysis (PDB ID 1TZ7), structure comparisons, detailed overview [Leoni 2021]
Cloning in Aquifex aeolicus: genes for amylomaltase are part of the glycogen operon [Przylas 2000]; expression in Escherichia coli [Bhuiyan 2003]
Application in Aquifex aeolicus: synthesis (production of cycloamylose starch gels) [Kaper 2004]; potential industrial application of amylomaltases from extremophilic Bacteria and Archaea, overview [Leoni 2021]; synthesis (starch modifications and synthesis of cycloamyloses (CAs) for applicative purposes, detailed overview) [Leoni 2021]
Names used in Aquifex aeolicus: amylmaltase [Kaper 2004]; 4-alpha-glucanotransferase [Bhuiyan 2003]; 4alpha-GTase [Leoni 2021]; amylomaltase [Leoni 2021, Krusong 2022]; MalQ [Leoni 2021, Krusong 2022]; prokaryotic 4-alpha-glucanotransferase [Leoni 2021, Krusong 2022]; 4alphaGTase [Krusong 2022]

Protein in Pyrobaculum aerophilum: IM2 [Kaper 2005]; PAE1209 (Q8ZXM0) [Leoni 2021, Krusong 2022]
Reaction and mechanism in Pyrobaculum aerophilum: Transfers a segment of a (1->4)-alpha-D-glucan to a new position in an acceptor, which may be glucose or a (1->4)-alpha-D-glucan (reactions catalyzed by 4alpha-GTases: disproportionation, transglycosylation, and cyclization, overview) [Leoni 2021]
Substrates and products in Pyrobaculum aerophilum: maltoheptaose + maltoheptaose -> D-glucose + maltooligosaccharides [Kaper 2005]; maltohexaose + maltohexaose -> D-glucose + maltooligosaccharides [Kaper 2005]; maltopentaose + maltopentaose -> D-glucose + maltooligosaccharides [Kaper 2005]; maltotetraose + maltotetraose -> D-glucose + maltooligosaccharides [Kaper 2005]; maltotriose + maltotriose -> D-glucose + maltopentaose [Kaper 2005]; acting on gelatinized food-grade potato starch, PyAMase produced a thermoreversible starch product with gelatin-like properties [Kaper 2005]; amylomaltases (4-alpha-glucanotransferases) are enzymes which can perform a double-step catalytic process, resulting in a transglycosylation reaction. They hydrolyse glucosidic bonds of alpha-1,4'-D-glucans and transfer the glucan portion with the newly available anomeric carbon to the 4'-position of an alpha-1,4'-D-glucan acceptor. The intramolecular reaction produces a cyclic alpha-1,4'-glucan. Kinetic values indicate the maximum efficiency (kcat/Km) for maltotriose, with decreasing values for the other substrates as their length increase [Leoni 2021]
Inhibitors (-) in Pyrobaculum aerophilum: acarbose [Kaper 2005]
KM in Pyrobaculum aerophilum: 1.5 mM for maltoheptaose (pH 6.7, 80°C) [Kaper 2005]; 2.1 mM for maltotetraose (pH 6.7, 80°C) [Kaper 2005]; 3.2 mM for maltohexaose (pH 6.7, 80°C) [Kaper 2005]; 3.7 mM for maltotriose (pH 6.7, 80°C) [Kaper 2005]; 6.9 mM for maltopentaose (pH 6.7, 80°C) [Kaper 2005]
kcat in Pyrobaculum aerophilum: 8.7 s-1 for maltoheptaose (pH 6.7, 80°C) [Kaper 2005]; 8.9 s-1 for maltohexaose (pH 6.7, 80°C) [Kaper 2005]; 24.8 s-1 for maltopentaose (pH 6.7, 80°C) [Kaper 2005]; 51.2 s-1 for maltotetraose (pH 6.7, 80°C) [Kaper 2005]; 115 s-1 for maltotriose (pH 6.7, 80°C) [Kaper 2005]
Specific activity in Pyrobaculum aerophilum: 450 µmol/min/mg (pH 6.7, 95°C, disproportionation activity) [Krusong 2022]
Function in Pyrobaculum aerophilum: evolution (the enzyme belongs to the glycoside hydrolase family 77, GH77. Comparisons of enzyme sequences, structure-function relationships, and different structure type groups, overview) [Leoni 2021]; metabolism (amylomaltases in prokaryotes are involved in glycogen degradation and maltose metabolism) [Leoni 2021]; physiological function (amylomaltases (4-alpha-glucanotransferases) are enzymes which can perform a double-step catalytic process, resulting in a transglycosylation reaction. They hydrolyse glucosidic bonds of alpha-1,4'-D-glucans and transfer the glucan portion with the newly available anomeric carbon to the 4'-position of an alpha-1,4'-D-glucan acceptor. The intramolecular reaction produces a cyclic alpha-1,4'-glucan) [Leoni 2021]; evolution (members of 4alphaGTases include amylomaltases from microorganisms and disproportionation enzymes (D-enzymes) from plants and algae, as well as the bacterial cyclodextrin glucanotransferases (CGTases, EC 2.4.1.19). 4alphaGTases belong to the glycoside hydrolase GH13, GH57, and GH77 families as classified by the CAZy database. Pyrobaculum aerophilum amylomaltase belongs to GH77) [Krusong 2022]; physiological function (4-alpha-glucanotransferases (4alphaGTases) catalyze a hydrolysis of an alpha-1,4-linkage and a transfer of a (1,4)-alpha-D-glucan to an acceptor. The intermolecular transglycosylation or disproportionation reaction results in longer chain linear oligosaccharides, while the intramolecular transglycosylation or cyclization reaction produces large-ring cyclodextrins (LR-CDs) or cycloamyloses (CAs), which is a dominant feature in this group. Large-ring cyclodextrin (LR-CD) or cycloamylose (CA) are cyclic (1,4)-alpha-D-glucan polymers consisting of nine or more glucose units, a higher degree of polymerization (DP) than well-known cyclodextrins (alpha-, beta-, and gamma-cyclodextrins (CDs) or CD6, CD7, and CD8). LR-CDs can be produced from starch or linear amylose by an enzymatic reaction of 4alphaGTases, especially the amylomaltases and D-enzymes) [Krusong 2022]
pH optimum in Pyrobaculum aerophilum: 6.7 [Kaper 2005]; 6.7 (disproportionation activity) [Krusong 2022]
Temperature optimum in Pyrobaculum aerophilum: 95 °C [Kaper 2005, Leoni 2021]; 95 °C (disproportionation activity) [Krusong 2022]
Thermal stability in Pyrobaculum aerophilum: 87 °C (half-life: 506 min) [Kaper 2005]; 89 °C (half-life: 114 min) [Kaper 2005]; 95 °C (half-life: 107 min) [Kaper 2005]; 95 °C (70% activity remaining after 55 min) [Leoni 2021]
Stability in Pyrobaculum aerophilum: dithiothreitol decreases thermal stability of the enzyme [Kaper 2005]
Cloning in Pyrobaculum aerophilum: expression in Escherichia coli [Kaper 2005]
Purification in Pyrobaculum aerophilum: recombinant enzyme [Kaper 2005]
Application in Pyrobaculum aerophilum: nutrition (acting on gelatinized food-grade potato starch, PyAMase produced a thermoreversible starch product with gelatin-like properties. This thermoreversible gel has potential applications in the food industry) [Kaper 2005]; potential industrial application of amylomaltases from extremophilic Bacteria and Archaea, overview [Leoni 2021]; synthesis (starch modifications and synthesis of cycloamyloses (CAs) for applicative purposes, detailed overview) [Leoni 2021]
Names used in Pyrobaculum aerophilum: amylmaltase [Kaper 2005]; PyAMase [Kaper 2005]; 4alpha-GTase [Leoni 2021]; amylomaltase [Leoni 2021, Krusong 2022]; MalQ [Leoni 2021, Krusong 2022]; prokaryotic 4-alpha-glucanotransferase [Leoni 2021, Krusong 2022]; 4alphaGTase [Krusong 2022]

Protein in Pseudomonas stutzeri: NRRL B3389 [Schmidt 1979, Kitahata 1989a, Kitahata 1989b]
Natural substrates and products in Pseudomonas stutzeri: maltopentaose + maltopentaose -> maltooligosaccharides (metabolism of starch in the bacterium) [Kitahata 1989a]
Substrates and products in Pseudomonas stutzeri: maltoheptaose + maltotriose -> maltononaose + D-glucose (D-enzyme) [Schmidt 1979]; maltohexaose + maltodextrin -> D-glucose + maltopentaose (only amylomaltase, no polymers larger than the initial maltodextrin substrate, maltohexaose is a good donor substrate, but unable to function as an acceptor) [Schmidt 1979]; maltononaose + maltotriose -> maltoundecaose + D-glucose (D-enzyme) [Schmidt 1979]; maltopentaose + maltodextrin -> maltose + higher dextrins [Schmidt 1979]; maltopentaose + maltotriose -> maltoheptaose + D-glucose (D-enzyme) [Schmidt 1979]; maltopentaose + maltotriose -> homologous 1,4-alpha-D-glucans (amylomaltose) [Schmidt 1979]; maltose + maltose -> maltotriose + glucose (D-enzyme) [Schmidt 1979]; maltotetraose + maltodextrin -> maltose + higher dextrins [Schmidt 1979]; maltotetraose + maltotriose -> glucose + maltoheptaose + maltodecaose (D-enzyme) [Schmidt 1979]; maltotetraose + maltotriose -> homologous 1,4-alpha-glucans (amylomaltose) [Schmidt 1979]; maltotetraose + maltotriose -> D-glucose + maltooligosaccharides (amylomaltose, most active with maltotetraose) [Schmidt 1979]; maltotriose + maltodextrin -> maltose + higher dextrins [Schmidt 1979]; maltotriose + maltodextrin -> maltopentaose + ? (amylomaltase) [Schmidt 1979]; maltotriose + maltotriose -> maltopentaose + D-glucose (D-enzyme) [Schmidt 1979]; maltotriose + maltotriose -> D-glucose + maltopentaose + maltoheptaose + maltononaose + maltoundecaose (D-enzyme) [Schmidt 1979]; maltotriose + maltotriose -> homologous alpha-1,4-D-glucans (amylomaltose) [Schmidt 1979]; D-enzyme, maltohexaose is no initial substrate [Schmidt 1979]; 2 glycosyltransferases, amylomaltase and D-enzyme [Schmidt 1979]
Inhibitors (-) in Pseudomonas stutzeri: 2-mercaptoethanol (D-enzyme, slight inhibition) [Schmidt 1979]; cyclomaltohexaose (inhibition 25%) [Schmidt 1979]; dithiothreitol (D-enzyme, slight inhibition) [Schmidt 1979]; EDTA (D-enzyme, slight inhibition) [Schmidt 1979]; Fe2+ (D-enzyme, 50% inhibition) [Schmidt 1979]; Hg2+ (D-enzyme) [Schmidt 1979]; p-chloromercuribenzoic acid (D-enzyme, 30% inhibition) [Schmidt 1979]; Tris (D-enzyme, 50 mM, 35% inhibition) [Schmidt 1979]; Zn2+ (D-enzyme) [Schmidt 1979]
KM in Pseudomonas stutzeri: 7.1 mM for maltotetraose [Schmidt 1979]; 8.3 mM for maltose (D-enzyme) [Schmidt 1979]
Subunits in Pseudomonas stutzeri: dimer (1 * 38000 + 1 * 47000, amylomaltase) [Schmidt 1979, Kitahata 1989a]; dimer (1 * 52000 + 1 * 63000, D-enzyme) [Schmidt 1979]
Molecular weight in Pseudomonas stutzeri: 38000 Da (1 * 38000 + 1 * 47000, amylomaltase) [Schmidt 1979, Kitahata 1989a]; 47000 Da (1 * 38000 + 1 * 47000, amylomaltase) [Schmidt 1979, Kitahata 1989a]; 52000 Da (1 * 52000 + 1 * 63000, D-enzyme) [Schmidt 1979]; 63000 Da (1 * 52000 + 1 * 63000, D-enzyme) [Schmidt 1979]; 74000 Da (amylomaltase, gel filtration) [Schmidt 1979]; 115000 Da (D-enzyme, gel filtration) [Schmidt 1979]; 74000 Da [Kitahata 1989a]
pH optimum in Pseudomonas stutzeri: 7.6-7.7 (both amylomaltase and D-enzyme) [Schmidt 1979]
Temperature optimum in Pseudomonas stutzeri: 30 °C (D-enzyme) [Schmidt 1979]; 37 °C (amylomaltase) [Schmidt 1979]
Thermal stability in Pseudomonas stutzeri: 37-42 °C (D-enzyme, activity decreases rapidly above 37°C and is almost completely lost at 42°C) [Schmidt 1979]; 50 °C (amylomaltase, rapidly inactivated at temperatures above) [Schmidt 1979]
Storage in Pseudomonas stutzeri: 4°C, stored as a suspension in 3.2 M ammonium sulfate, no significant loss of activity for at least 1 month [Schmidt 1979]
Purification in Pseudomonas stutzeri: both amylomaltase and D-enzyme [Schmidt 1979]

References:
[Schmidt 1979] Schmidt, J.; John, M. Starch metabolism in Pseudomonas stutzeri. II. Purification and properties of a dextrin glycosyl-transferase (D-enzyme) and amylomaltase (1979), Biochim. Biophys. Acta, 566, 100-114.
[Lin 1988] Lin, T.P.; Preiss, J. Characterization of D-enzyme (4-alpha-glucanotransferase) in Arabidopsis leaf (1988), Plant Physiol., 86, 260-265.
[Kakefuda 1989] Kakefuda, G.; Duke, S.H. Characterization of pea chloroplast D-enzyme (4-alpha-D-glucanotransferase) (1989), Plant Physiol., 91, 136-143.
[Kitahata 1989a] Kitahata, S.; Murakami, H.; Okada, S. Purification and some properties of amylomaltase from Escherichia coli IFO 3806 (1989), Agric. Biol. Chem., 53, 2653-2659.
[Kitahata 1989b] Kitahata, S.; Murakami, H.; Sone, Y.; Misaki, A. The acceptor specificity of amylomaltase from Escherichia coli IFO 3806 (1989), Agric. Biol. Chem., 53, 2661-2666.
[Takaha 1993] Takaha, T.; Yanase, M.; Okada, S.; Smith, S.M. Disproportionating enzyme (4-alpha-glucanotransferase; EC 2.4.1.25) of potato. Purification, molecular cloning, and potential role in starch metabolism (1993), J. Biol. Chem., 268, 1391-1396.
[Goda 1997] Goda, S.K.; Eissa, O.; Akhtar, M.; Minton, N.P. Molecular analysis of a Clostridium butyricum NCIMB 7423 gene encoding 4-alpha-glucanotransferase and characterization of the recombinant enzyme produced in Escherichia coli (1997), Microbiology, 143, 3287-3294.
[Jeon 1997] Jeon, B.S.; Taguchi, H.; Sakai, H.; Ohshima, T.; Wakagi, T.; Matsuzawa, H. 4-alpha-glucanotransferase from the hyperthermophilic archaeon Thermococcus litoralis. Enzyme purification and characterization, and gene cloning, sequencing and expression in Escherichia coli (1997), Eur. J. Biochem., 248, 171-178.
[Colleoni 1999b] Colleoni, C.; Dauvillee, D.; Mouille, G.; Morell, M.; Samuel, M.; Slomiany, M.C.; Lienard, L.; Wattebled, F.; d'Hulst, C.; Ball, S. Biochemical characterization of the Chlamydomonas reinhardtii alpha-1,4 glucanotransferase supports a direct function in amylopectin biosynthesis (1999), Plant Physiol., 120, 1005-1014.
[Imamura 1999] Imamura, H.; Jeon, B.; Wakagi, T.; Matsuzawa, H. High level expression of Thermococcus litoralis 4-alpha-glucanotransferase in a soluble form in Escherichia coli with a novel expression system involving minor arginine tRNAs and GroELS (1999), FEBS Lett., 457, 393-396.
[Terada 1999] Terada, Y.; Fujii, K.; Takaha, T.; Okada, S. Thermus aquaticus ATCC 33923 amylomaltase gene cloning and expression and enzyme characterization: production of cycloamylose (1999), Appl. Environ. Microbiol., 65, 910-915.
[Przylas 2000] Przylas, I.; Tomoo, K.; Terada, Y.; Takaha, T.; Fujii, K.; Saenger, W.; Strater, N. Crystal structure of amylomaltase from Thermus aquaticus, a glycosyltransferase catalyzing the production of large cyclic glucans (2000), J. Mol. Biol., 296, 873-886.
[Van der Maarel 2000] Van der Maarel, M.J.E.C.; Euverink, G.J.W.; Binnema, D.J.; Bos, H.T.P.; Bergsma, J. Amylomaltase from the hyperthermophilic bacterium Thermus thermophilus: Enzyme characteristics and application in the starch industry (2000), Meded. -Fac. Landbouwkd. Toegepaste Biol. Wet., 65, 231-234.
[Roujeinikova 2002] Roujeinikova, A.; Raasch, C.; Sedelnikova, S.; Liebl, W.; Rice, D.W. Crystal structure of Thermotoga maritima 4-alpha-glucanotransferase and its acarbose complex: Implications for substrate specificity and catalysis (2002), J. Mol. Biol., 321, 149-162.
[Imamura 2003] Imamura, H.; Fushinobu, S.; Yamamoto, M.; Kumasaka, T.; Jeon, B.S.; Wakagi, T.; Matsuzawa, H. Crystal structures of 4-alpha-glucanotransferase from Thermococcus litoralis and its complex with an inhibitor (2003), J. Biol. Chem., 278, 19378-19386.
[Wattebled 2003] Wattebled, F.; Ral, J.P.; Dauvillee, D.; Myers, A.M.; James, M.G.; Schlichting, R.; Giersch, C.; Ball, S.G.; D'Hulst, C. STA11, a Chlamydomonas reinhardtii locus required for normal starch granule biogenesis, encodes disproportionating enzyme. Further evidence for a function of alpha-1,4 glucanotransferases during starch granule biosynthesis in green algae (2003), Plant Physiol., 132, 137-145.
[Imamura 2005] Imamura, K.; Matsuura, T.; Ye, Z.; Takaha, T.; Fujii, K.; Kusunoki, M.; Nitta, Y. Crystallization and preliminary X-ray crystallographic study of disproportionating enzyme from potato (2005), Acta Crystallogr. Sect. F, 61, 109-111.
[Kaper 2005] Kaper, T.; Talik, B.; Ettema, T.J.; Bos, H.; van der Maarel, M.J.; Dijkhuizen, L. Amylomaltase of Pyrobaculum aerophilum IM2 produces thermoreversible starch gels (2005), Appl. Environ. Microbiol., 71, 5098-5106.
[Kaper 2004] Kaper, T.; van der Maarel, M.J.; Euverink, G.J.; Dijkhuizen, L. Exploring and exploiting starch-modifying amylomaltases from thermophiles (2004), Biochem. Soc. Trans., 32, 279-282.
[Bhuiyan 2003] Bhuiyan, S.H.; Kitaoka, M.; Hayashi, K. A cycloamylose-forming hyperthermostable 4-alpha-glucanotransferase of Aquifex aeolicus expressed in Escherichia coli (2003), J. Mol. Catal. B, 22, 45-53.
[Lu 2004] Lu, Y.; Sharkey, T.D. The role of amylomaltase in maltose metabolism in the cytosol of photosynthetic cells (2004), Planta, 218, 466-473.
[Lu 2006] Lu, Y.; Steichen, J.M.; Yao, J.; Sharkey, T.D. The role of cytosolic alpha-glucan phosphorylase in maltose metabolism and the comparison of amylomaltase in Arabidopsis and Escherichia coli (2006), Plant Physiol., 142, 878-889.
[Steichen 2008] Steichen, J.M.; Petty, R.V.; Sharkey, T.D. Domain characterization of a 4-alpha-glucanotransferase essential for maltose metabolism in photosynthetic leaves (2008), J. Biol. Chem., 283, 20797-20804.
[Imamura 2001] Imamura, H.; Fushinobu, S.; Jeon, B.S.; Wakagi, T.; Matsuzawa, H. Identification of the catalytic residue of Thermococcus litoralis 4-alpha-glucanotransferase through mechanism-based labeling (2001), Biochemistry, 40, 12400-12406.
[Tantanarat 2014] Tantanarat, K.; ONeill, E.; Rejzek, M.; Field, R.; Limpaseni, T. Expression and characterization of 4-alpha-glucanotransferase genes from Manihot esculenta Crantz and Arabidopsis thaliana and their use for the production of cycloamyloses (2014), Process Biochem., 49, 84-89.
[Xavier 1999] Xavier, K.; Peist, R.; Kossmann, M.; Boos, W.; Santos, H. Maltose metabolism in the hyperthermophilic archaeon Thermococcus litoralis Purification and characterization of key enzymes (1999), J. Bacteriol., 181, 3358-3367 .
[Leoni 2021] Leoni, C.; Gattulli, B.A.R.; Pesole, G.; Ceci, L.R.; Volpicella, M. Amylomaltases in extremophilic microorganisms (2021), Biomolecules, 11, 1335.
[Krusong 2022] Krusong, K.; Ismail, A.; Wangpaiboon, K.; Pongsawasdi, P. Production of large-ring cyclodextrins by amylomaltases (2022), Molecules, 27, 1446.